MNXR164471: reaction in the MetaNetX namespace

Reaction: (E)-(indol-3-yl)acetaldehyde oxime + a reduced flavin + O2 = an oxidized flavin + dehydro(indole-3-yl)acetonitrile + 3 H2O
Not balanced or not checked.
Compounds:
- (E)-(indol-3-yl)acetaldehyde oxime (MNXM1364301; chebi:17545), C10H10N2O, charge 0, SMILES O/N=C/CC1=CNC2=C1C=CC=C2
- a reduced flavin (MNXM728238; chebi:62787), C12H11N4O2*, charge 0, SMILES [*]N1C2=CC(C)=C(C)C=C2NC2=C1NC(=O)NC2=O
- O2 (MNXM735438; chebi:15379), O2, charge 0, SMILES O=O
- an oxidized flavin (MNXM729100; chebi:60531), C12H8N4O2*, charge -1, SMILES [*]N1C2=CC(C)=C(C)C=C2N=C2C(=O)[N-]C(=O)N=C21
- dehydro(indole-3-yl)acetonitrile (MNXM819105; metacycM:CPD-21440), C10H6N2, charge 0, SMILES N#C/C=C1\C=NC2=C1C=CC=C2
- H2O (WATER; mnx:WATER), H2O, charge 0, SMILES [H]O[H]
EC numbers: 1.14.14.M36

The same reaction in each source database:
- MetaCyc RXN-19835: (E)-(indol-3-yl)acetaldehyde oxime + dioxygen + a reduced [NADPH-hemoprotein reductase] => dehydro(indole-3-yl)acetonitrile + 3 H2O + an oxidized [NADPH-hemoprotein reductase]
